IMOL S-140
Larus argentatus, Comparative Toxicogenomics Database, MeSH C011582

Effects on cell and tissue processes:
- IMOL S-140 results in decreased cell population proliferation (PMID 26894911)
